CAPRIN1 (cell cycle associated protein 1)
Signalling relations curated in SPIKE. Organism: Homo sapiens.

Upstream: MYC activates (+) CAPRIN1 by transcription regulation. MYC putative target genes [Zeller 2006, PMID 17093053]
Interacts with: G3BP1 [PMID 18005740]; CFTR (Y2H) [PMID 17145710]; PINX1 (IP) [PMID 17353931]; WBP4 [PMID 16055720]; HLA-B (Y2H) [PMID 17145710, 17353931]